Pathway figure: PI3K/Akt signaling pathway was regulated by vancomycin in HK-2 cells
Paper: A SILAC-Based Approach Elicits the Proteomic Responses to Vancomycin-Associated Nephrotoxicity in Human Proximal Tubule Epithelial HK-2 Cells. Zhi-Ling Li, et al. Molecules. 2016 Feb;21(2):148. PMC6273696, F29
Automatic matches of the figure's words to Homo sapiens gene names (unchecked): GRB2, ILK, PTEN, CDC37, TSC1, BAD, MDM2, TSC2, RHEB, NANOG, CTNNB1, CCND1, EIF4E

Caption: PI3K/Akt signaling pathway was regulated by vancomycin in HK-2 cells. HK-2 cells were treated with 50 μg/mL vancomycin for 24 h and the protein samples were subject to quantitative proteomic analysis. Red indicates an up-regulation; green indicates a down-regulation. The intensity of green and red colors indicates the degree of down- or up-regulation. Solid arrow indicates direct interaction and dashed arrow indicates indirect interaction.
